PhrR regulon
Shewanella sp MR-4, RegPrecise 3

Biological process: Light-dependent DNA repair
Effector: Blue light; Adenosylcobalamin
Regulator family: MerR
Regulator locus tag: Shewmr4_1164
Regulog: PhrR - Shewanellaceae
Regulator type: Transcription factor
Regulation mode: repressor
Size: 12 genes in 2 operons
Method: comparative genomics reconstruction; positions are relative to the first gene's start codon

Regulated operons:
- SO3420. Site: AGTACATTGAGTTAATTTGTGTACA at -70 (score 6.4). Genes: SO3420 (Shewmr4_1134): cytochrome c, class II.
- COG3272-phrR-phr-PF10184-PF00106-PF01593-PF07103-PF02353-PF11086-FIG026291-FIG002577. Sites: TGTACAAAAACTTGATCCTTGTACA at -70 (score 6.6); GATACAAGGAATAGCATTATGTACA at -18 (score 5.5). Genes: COG3272 (Shewmr4_1163): COG1683: Uncharacterized conserved protein / COG3272: Hypothetical protein YbgA; phrR (Shewmr4_1164): Transcriptional regulator, MerR family, associated with photolyase; phr (Shewmr4_1165): Deoxyribodipyrimidine photolyase (EC 4.1.99.3); PF10184 (Shewmr4_1166): Protein of unknown function DUF2358; PF00106 (Shewmr4_1167): Oxidoreductase, short-chain dehydrogenase/reductase family (EC 1.1.1.-); PF01593 (Shewmr4_1168): Flavin containing amine oxidoreductase; PF07103 (Shewmr4_1169): Protein of unknown function DUF1365; PF02353 (Shewmr4_1170): S-adenosyl-L-methionine dependent methyltransferase, similar to cyclopropane-fatty-acyl-phospholipid synthase; PF11086 (Shewmr4_1171): Protein of unknown function DUF2878; FIG026291 (Shewmr4_1172): FIG026291: Hypothetical periplasmic protein; FIG002577 (Shewmr4_1173): FIG002577: Putative lipoprotein precursor.
